Peptidoglycan biosynthesis in Escherichia coli O6:H1 (strain CFT073 / ATCC 700928 / UPEC)

Class: Cell wall biogenesis

Member: Alanine racemase, biosynthetic, gene alr (c5028), UniProt Q8FB20, EC 5.1.1.1
  L-alanine = D-alanine [RHEA:20249]
  Cofactors: pyridoxal 5'-phosphate
  Function: Catalyzes the interconversion of L-alanine and D-alanine. Provides the D-alanine required for cell wall biosynthesis (By similarity).
Member: D-alanyl-D-alanine carboxypeptidase DacA, gene dacA (c0722), UniProt P0AEB3, EC 3.4.16.4
  Preferential cleavage: (Ac)2-L-Lys-D-Ala-|-D-Ala. Also transpeptidation of peptidyl-alanyl moieties that are N-acyl substituents of D-alanine.
  Location: Cell inner membrane; Peripheral membrane protein
Member: D-alanine--D-alanine ligase A, gene ddlA (c0487), UniProt Q8FKE3, EC 6.3.2.4
  2 D-alanine + ATP = D-alanyl-D-alanine + ADP + phosphate + H(+) [RHEA:11224]
  Cofactors: Mg(2+), Mn(2+)
  Location: Cytoplasm
  Evidence for the pathway: by sequence model
Member: D-alanine--D-alanine ligase B, gene ddlB (c0110), UniProt Q8FL63, EC 6.3.2.4
  2 D-alanine + ATP = D-alanyl-D-alanine + ADP + phosphate + H(+) [RHEA:11224]
  Cofactors: Mg(2+), Mn(2+)
  Location: Cytoplasm
  Evidence for the pathway: by sequence model
Member: Probable peptidoglycan glycosyltransferase FtsW, gene ftsW (c0107), UniProt P0ABG5, EC 2.4.99.28
  [GlcNAc-(1->4)-Mur2Ac(oyl-L-Ala-gamma-D-Glu-L-Lys-D-Ala-D-Ala)](n)-di-trans,octa-cis-undecaprenyl diphosphate + beta-D-GlcNAc-(1->4)-Mur2Ac(oyl-L-Ala-gamma-D-Glu-L-Lys-D-Ala-D-Ala)-di-trans,octa-cis-undecaprenyl diphosphate = [GlcNAc-(1->4)-Mur2Ac(oyl-L-Ala-gamma-D-Glu-L-Lys-D-Ala-D-Ala)](n+1)-di-trans,octa-cis-undecaprenyl diphosphate + di-trans,octa-cis-undecaprenyl diphosphate + H(+) [RHEA:23708]
  Location: Cell inner membrane; Multi-pass membrane protein
  Function: Peptidoglycan polymerase that is essential for cell division.
  Evidence for the pathway: by sequence model
Member: Phospho-N-acetylmuramoyl-pentapeptide-transferase, gene mraY (c0105), UniProt P64257, EC 2.7.8.13
  UDP-N-acetyl-alpha-D-muramoyl-L-alanyl-gamma-D-glutamyl-meso-2,6-diaminopimeloyl-D-alanyl-D-alanine + di-trans,octa-cis-undecaprenyl phosphate = di-trans,octa-cis-undecaprenyl diphospho-N-acetyl-alpha-D-muramoyl-L-alanyl-D-glutamyl-meso-2,6-diaminopimeloyl-D-alanyl-D-alanine + UMP [RHEA:28386]
  Cofactors: Mg(2+)
  Location: Cell inner membrane; Multi-pass membrane protein
  Evidence for the pathway: by sequence model
Member: Peptidoglycan D,D-transpeptidase MrdA, gene mrdA (c0726), UniProt P0AD66, EC 3.4.16.4
  Preferential cleavage: (Ac)2-L-Lys-D-Ala-|-D-Ala. Also transpeptidation of peptidyl-alanyl moieties that are N-acyl substituents of D-alanine.
  Location: Cell inner membrane; Single-pass membrane protein
  Evidence for the pathway: by sequence model
Member: Biosynthetic peptidoglycan transglycosylase, gene mtgA (c3968), UniProt Q8FD68, EC 2.4.99.28
  [GlcNAc-(1->4)-Mur2Ac(oyl-L-Ala-gamma-D-Glu-L-Lys-D-Ala-D-Ala)](n)-di-trans,octa-cis-undecaprenyl diphosphate + beta-D-GlcNAc-(1->4)-Mur2Ac(oyl-L-Ala-gamma-D-Glu-L-Lys-D-Ala-D-Ala)-di-trans,octa-cis-undecaprenyl diphosphate = [GlcNAc-(1->4)-Mur2Ac(oyl-L-Ala-gamma-D-Glu-L-Lys-D-Ala-D-Ala)](n+1)-di-trans,octa-cis-undecaprenyl diphosphate + di-trans,octa-cis-undecaprenyl diphosphate + H(+) [RHEA:23708]
  Location: Cell inner membrane; Single-pass membrane protein
  Evidence for the pathway: by sequence model
Member: UDP-N-acetylglucosamine 1-carboxyvinyltransferase, gene murA (c3947), UniProt P0A750, EC 2.5.1.7
  phosphoenolpyruvate + UDP-N-acetyl-alpha-D-glucosamine = UDP-N-acetyl-3-O-(1-carboxyvinyl)-alpha-D-glucosamine + phosphate [RHEA:18681]
  Location: Cytoplasm
  Function: Cell wall formation. Adds enolpyruvyl to UDP-N-acetylglucosamine.
  Evidence for the pathway: by sequence model
Member: UDP-N-acetylenolpyruvoylglucosamine reductase, gene murB (c4931), UniProt Q8FB88, EC 1.3.1.98
  UDP-N-acetyl-alpha-D-muramate + NADP(+) = UDP-N-acetyl-3-O-(1-carboxyvinyl)-alpha-D-glucosamine + NADPH + H(+) [RHEA:12248]
  Cofactors: FAD
  Location: Cytoplasm
  Function: Cell wall formation.
  Evidence for the pathway: by sequence model
Member: UDP-N-acetylmuramate--L-alanine ligase, gene murC (c0109), UniProt P65470, EC 6.3.2.8
  UDP-N-acetyl-alpha-D-muramate + L-alanine + ATP = UDP-N-acetyl-alpha-D-muramoyl-L-alanine + ADP + phosphate + H(+) [RHEA:23372]
  Location: Cytoplasm
  Function: Cell wall formation.
  Evidence for the pathway: by sequence model
Member: UDP-N-acetylmuramoylalanine--D-glutamate ligase, gene murD (c0106), UniProt Q8FL65, EC 6.3.2.9
  UDP-N-acetyl-alpha-D-muramoyl-L-alanine + D-glutamate + ATP = UDP-N-acetyl-alpha-D-muramoyl-L-alanyl-D-glutamate + ADP + phosphate + H(+) [RHEA:16429]
  Location: Cytoplasm
Member: UDP-N-acetylmuramoyl-L-alanyl-D-glutamate--2,6-diaminopimelate ligase, gene murE (c0103), UniProt Q8FL67, EC 6.3.2.13
  UDP-N-acetyl-alpha-D-muramoyl-L-alanyl-D-glutamate + meso-2,6-diaminopimelate + ATP = UDP-N-acetyl-alpha-D-muramoyl-L-alanyl-gamma-D-glutamyl-meso-2,6-diaminopimelate + ADP + phosphate + H(+) [RHEA:23676]
  Cofactors: Mg(2+)
  Location: Cytoplasm
  Evidence for the pathway: by sequence model
Member: UDP-N-acetylglucosamine--N-acetylmuramyl-(pentapeptide) pyrophosphoryl-undecaprenol N-acetylglucosamine transferase, gene murG (c0108), UniProt Q8FL64, EC 2.4.1.227
  di-trans,octa-cis-undecaprenyl diphospho-N-acetyl-alpha-D-muramoyl-L-alanyl-D-glutamyl-meso-2,6-diaminopimeloyl-D-alanyl-D-alanine + UDP-N-acetyl-alpha-D-glucosamine = di-trans,octa-cis-undecaprenyl diphospho-[N-acetyl-alpha-D-glucosaminyl-(1->4)]-N-acetyl-alpha-D-muramoyl-L-alanyl-D-glutamyl-meso-2,6-diaminopimeloyl-D-alanyl-D-alanine + UDP + H(+) [RHEA:31227]
  Location: Cell inner membrane; Peripheral membrane protein; Cytoplasmic side
  Evidence for the pathway: by sequence model
Member: Glutamate racemase, gene murI (c4930), UniProt Q8FB89, EC 5.1.1.3
  L-glutamate = D-glutamate [RHEA:12813]
  Function: Provides the (R)-glutamate required for cell wall biosynthesis.
  Evidence for the pathway: by sequence model
Member: Probable L,D-transpeptidase YbiS, gene ybiS (c0905), UniProt P0AAX9, EC 2.-.-.-
  Location: Periplasm
  Function: Responsible, at least in part, for anchoring of the major outer membrane lipoprotein (Lpp) to the peptidoglycan via a meso-diaminopimelyl-L-Lys- bond on the terminal residue of Lpp.
